DUMP biosynthesis in Variovorax paradoxus (strain S110)

Class: Pyrimidine metabolism

Sub-pathway: dUMP from dCTP (dUTP route)
Step 1 of 2: dCTP deaminase, gene dcd (Vapar_3880), UniProt C5CV58, EC 3.5.4.13
  dCTP + H2O + H(+) = dUTP + NH4(+) [RHEA:22680]
  Evidence for the pathway: by sequence model
